Solute carrier family 23 member 2 (SLC23A2, UniProt Q9UGH3)

Organism: Homo sapiens

Function:
Sodium/ascorbate cotransporter. Mediates electrogenic uptake of vitamin C, with a stoichiometry of 2 Na(+) for each ascorbate

Transport:
Ascorbic acid: Blood Vessel => Brain, Cytoplasm (Active); transporter in Brain, Cell Membrane
Ascorbic acid: Brain, Extracellular Space => Brain, Cytoplasm (Active); transporter in Brain, Cell Membrane